SLC25A33 (Homo sapiens): relations recorded in Comparative Toxicogenomics Database
This database curates links between chemicals and genes. Its gene-to-gene pairs are inferred by rule, often only because both genes are linked to the same chemical, so the cited papers may not show a direct effect.

SLC25A33 has its expression controlled by PPARA [PMID 19710929]; TGFB1 [PMID 30165855].
SLC25A33 is affected by 17beta-estradiol [PMID 30165855, 31614463]; 17beta-hydroxy-5alpha-androstan-3-one [PMID 29581250]; 2,3,7,8-tetrachlorodibenzodioxine [PMID 20106945, 21215274, 21632981]; Arsenic [PMID 25304211]; CGP 52608 [PMID 28238834]; N-Nitrosopyrrolidine [PMID 32234424]; O-methyleugenol [PMID 32234424]; Zinc deficiency [PMID 18593933]; acrylamide [PMID 28959563, 32763439]; aflatoxin B1 [PMID 20106945, 22100608, 27153756]; all-trans-retinoic acid [PMID 23724009, 33167477]; benzo[a]pyrene [PMID 21632981, 32234424]; butanal [PMID 26079696]; copper(II) sulfate [PMID 19549813]; cyclosporin A [PMID 20106945]; leflunomide [PMID 24136188, 28988120, 29427785]; methyl methanesulfonate [PMID 23649840]; methylisothiazolinone [PMID 31629900]; methylmercury chloride [PMID 28001369]; paracetamol [PMID 21420995, 22230336, 25704631, 32479839, 33387578]; perfluorononanoic acid [PMID 32588087]; pirinixic acid [PMID 19710929]; silicon dioxide [PMID 25895662]; sunitinib [PMID 31533062]; valproic acid [PMID 23179753, 24935251].
SLC25A33 is in a complex with RORA.